A drug

[Properties]
- Formula: C11H13NO3
- Exact mass: 207.0895
- Mol weight: 207.23

[Efficacy]
- Antidepressant, Monoamine oxidase A (MAO-A) inhibitor

[Targets]
- MAOA

[Pathways of the targets]
- Glycine, serine and threonine metabolism (hsa00260)
- Arginine and proline metabolism (hsa00330)
- Histidine metabolism (hsa00340)
- Tyrosine metabolism (hsa00350)
- Phenylalanine metabolism (hsa00360)
- Tryptophan metabolism (hsa00380)
- Drug metabolism - cytochrome P450 (hsa00982)
- Serotonergic synapse (hsa04726)
- Dopaminergic synapse (hsa04728)

[Class]
- Neuropsychiatric agent
- DG01568  MAO inhibitor
- DG01558  Monoamine oxidase A inhibitor

The drug described above: Toloxatone (INN)
KEGG drug D02559
Also called: Humoryl (TN)

[Classification]
- Anatomical Therapeutic Chemical (ATC) classification > N NERVOUS SYSTEM > N06 PSYCHOANALEPTICS > N06A ANTIDEPRESSANTS > N06AG Monoamine oxidase A inhibitors > N06AG03 Toloxatone
- Drug groups > Neuropsychiatric agent > DG01568  MAO inhibitor > DG01558  Monoamine oxidase A inhibitor
- Target-based classification of drugs > Enzymes > Oxidoreductases (EC1) > Amine oxidases > MAOA

[Comment]
- ATC code: N06AG03

[Cross-references]
- CAS: 29218-27-7
- PubChem: 17396730
- LigandBox: D02559
- NIKKAJI: J21.701H
